Riboflavin biosynthesis in Chlorobaculum tepidum (strain ATCC 49652 / DSM 12025 / NBRC 103806 / TLS) (Chlorobium tepidum)

Class: Cofactor biosynthesis

Sub-pathway: riboflavin from 2-hydroxy-3-oxobutyl phosphate and 5-amino-6-(D-ribitylamino)uracil
Step 1 of 2: 6,7-dimethyl-8-ribityllumazine synthase, gene ribH (CT2037), UniProt Q8KAW4, EC 2.5.1.78
  (2S)-2-hydroxy-3-oxobutyl phosphate + 5-amino-6-(D-ribitylamino)uracil = 6,7-dimethyl-8-(1-D-ribityl)lumazine + phosphate + 2 H2O + H(+) [RHEA:26152]
  Function: Catalyzes the formation of 6,7-dimethyl-8-ribityllumazine by condensation of 5-amino-6-(D-ribitylamino)uracil with 3,4-dihydroxy-2-butanone 4-phosphate. This is the penultimate step in the biosynthesis of riboflavin.
  Evidence for the pathway: by sequence model
